Organism: Homo sapiens
Source: DisGeNet, disease

Members (2):
- CYP1A1, DAB2IP

Category: Peripheral Vascular Diseases